Text mining of the figure suggests these Homo sapiens genes: CLOCK, BMAL1, PER2, PER3, CRY2, LPA, CPT1A, CPT1B, ACADVL

Caption: Circadian dysregulation of lipid metabolism and adverse pregnancy outcomes. Both circadian rhythm disorders and dysregulated lipid metabolism were proposed to result in adverse pregnancy outcomes. In miscarriage, circadian clock genes (Bmal1, Clock, Per2, and Rev-erbα) dysregulation could result in abortion and it has also been proven that LPA, CPT1a, and PUFA could influence pregnancy outcomes. Moreover, studies found that Bmal1 could affect the presence of LPA and FAO and Per2 could affect CPT1 expression, suggesting that miscarriages might be the result of lipid disorders caused by circadian clock perturbations. In GDM, lower transcript levels of Bmal1, Per3, and Cry2 were observed. FFA, ω3-PUFA, and CPT1b could lead to GDM via insulin resistance (IR) and the accumulation of lipid droplets (LDs). Meanwhile, Bmal1 depletion was shown to increase the FFA level. Thus, it is reasonable to speculate that circadian rhythm might participate in the development of GDM via regulating lipid metabolism. In HDP, the circadian gene Clock was reported to participate in the pathogenesis of PE. PPARγ/Nrf2 signaling pathway and acyl-CoA dehydrogenase very long chain (ACADVL) were also linked to the development of PE. Additionally, Clock mutant mice could increase lipid absorption and persistent hypertriglyceridemia, suggesting that HDP could be the result of lipid disorders caused by circadian disruption. Further studies should investigate whether adverse pregnancy outcomes are caused by circadian dysregulation of lipid metabolism and should elucidate the potential mechanisms. Solid line: confirmed; dashed line: partial confirmation. Figures were created with Figdraw
Paper: Circadian Regulation of Lipid Metabolism during Pregnancy. Yujie Luo, et al. Int J Mol Sci. 2024 Nov;25(21). PMC11545986, F3
Pathway figure: Circadian dysregulation of lipid metabolism and adverse pregnancy outcomes
